Organism: Homo sapiens
Source: DisGeNet, disease

Members (3):
1. FNDC3B, FOXO1, VSX1

Category: Keratoconus